Reaction: NADH + H+ + 2 Ferricytochrome b5 <-> NAD+ + 2 Ferrocytochrome b5 (SABIO-RK)

Bos taurus: cytochrome-b5 reductase (EC 1.6.2.2), CYB5R3 (P07514). Source: The inhibitory effect of halides and carboxylates an hepatic NADH:cytochrome b5 oxidoreductase (PMID 4052043).
  - Ferricytochrome b5 + NADH => Ferrocytochrome b5 + NAD+; tissue liver; rate law Sequential ordered Bi Bi; pH 7, 25 °C; Vmax 0.02533 katal g^-1, concentration(unknown compound) 2.2e-09 M, concentration(NADH) 0.0001 M, Km(Ferricytochrome b5) 3.1e-06 M, concentration(Ferricytochrome b5) 3.7e-07 to 3.43e-06 M
  - Ferricytochrome b5 + NADH => Ferrocytochrome b5 + NAD+; tissue liver; inhibited by NaCl; pH 7, 25 °C; Vmax 0.009634 katal g^-1, Km(NADH) 8.6e-07 M, concentration(unknown compound) 2.02e-09 M, concentration(NADH) 3e-07 to 3e-06 M, concentration(Ferricytochrome b5) 2.83e-05 M, concentration(NaCl) 0.25 M
  - NADH + Ferricytochrome b5 => Ferrocytochrome b5 + NAD+; tissue liver; inhibited by Sodium succinate; pH 7, 25 °C; Km(NADH) 9.9e-07 M, concentration(unknown compound) 2.02e-09 M, concentration(NADH) 3e-07 to 3e-06 M, Vmax 0.007883 katal g^-1, concentration(Ferricytochrome b5) 2.83e-05 M, concentration(Sodium succinate) 0.25 M
  - Ferricytochrome b5 + NADH => Ferrocytochrome b5 + NAD+; tissue liver; inhibited by Sodium fluoride; rate law Competitive inhibition; pH 7, 25 °C; Km(Ferricytochrome b5) 5.1e-06 M, concentration(unknown compound) 2.2e-09 M, concentration(NADH) 0.0001 M, concentration(Sodium fluoride) 0.05 M, concentration(Ferricytochrome b5) 3.7e-07 to 3.43e-06 M
  - Ferricytochrome b5 + NADH => NAD+ + Ferrocytochrome b5; tissue liver; inhibited by Sodium fluoride; rate law Competitive inhibition; pH 7, 25 °C; concentration(NADH) 0.0001 M, concentration(Sodium fluoride) 0.1 M, concentration(unknown compound) 2.2e-09 M, Km(Ferricytochrome b5) 9.2e-06 M, concentration(Ferricytochrome b5) 3.7e-07 to 3.43e-06 M
  - Ferricytochrome b5 + NADH => Ferrocytochrome b5 + NAD+; tissue liver; inhibited by Sodium fluoride; rate law Competitive inhibition; pH 7, 25 °C; concentration(unknown compound) 2.2e-09 M, concentration(NADH) 0.0001 M, Km(Ferricytochrome b5) 1.38e-05 M, concentration(Ferricytochrome b5) 3.7e-07 to 3.43e-06 M, concentration(Sodium fluoride) 0.15 M
  - NADH + Ferricytochrome b5 => Ferrocytochrome b5 + NAD+; tissue liver; inhibited by Sodium fluoride; rate law Competitive inhibition; pH 7, 25 °C; concentration(unknown compound) 2.2e-09 M, concentration(Ferricytochrome b5) 3.7e-07 to 3.43e-06 M, Km(Ferricytochrome b5) 1.85e-05 M, concentration(Sodium fluoride) 0.2 M, concentration(NADH) 0.0001 M
  - NADH + Ferricytochrome b5 => NAD+ + Ferrocytochrome b5; tissue liver; inhibited by Sodium fluoride; rate law Competitive inhibition; pH 7, 25 °C; concentration(Ferricytochrome b5) 3.7e-07 to 3.43e-06 M, Km(Ferricytochrome b5) 2.54e-05 M, concentration(Sodium fluoride) 0.25 M, concentration(unknown compound) 2.2e-09 M, concentration(NADH) 0.0001 M
  - Ferricytochrome b5 + NADH => Ferrocytochrome b5 + NAD+; tissue liver; inhibited by NaCl; rate law Competitive inhibition; pH 7, 25 °C; concentration(unknown compound) 2.2e-09 M, concentration(Ferricytochrome b5) 3.7e-07 to 3.43e-06 M, concentration(NADH) 0.0001 M, concentration(NaCl) 0.25 M, Km(Ferricytochrome b5) 4.05e-05 M
  - NADH + Ferricytochrome b5 => NAD+ + Ferrocytochrome b5; tissue liver; inhibited by NaCl; rate law Competitive inhibition; pH 7, 25 °C; concentration(unknown compound) 2.2e-09 M, concentration(NADH) 0.0001 M, Km(Ferricytochrome b5) 2.81e-05 M, concentration(NaCl) 0.2 M, concentration(Ferricytochrome b5) 3.7e-07 to 3.43e-06 M
  - NADH + Ferricytochrome b5 => Ferrocytochrome b5 + NAD+; tissue liver; inhibited by NaCl; rate law Competitive inhibition; pH 7, 25 °C; concentration(unknown compound) 2.2e-09 M, concentration(Ferricytochrome b5) 3.7e-07 to 3.43e-06 M, Km(Ferricytochrome b5) 2.04e-05 M, concentration(NADH) 0.0001 M, concentration(NaCl) 0.15 M
  - Ferricytochrome b5 + NADH => Ferrocytochrome b5 + NAD+; tissue liver; inhibited by NaCl; rate law Competitive inhibition; pH 7, 25 °C; concentration(NaCl) 0.1 M, Km(Ferricytochrome b5) 1.21e-05 M, concentration(unknown compound) 2.2e-09 M, concentration(NADH) 0.0001 M, concentration(Ferricytochrome b5) 3.7e-07 to 3.43e-06 M
  - NADH + Ferricytochrome b5 => Ferrocytochrome b5 + NAD+; tissue liver; inhibited by NaCl; rate law Competitive inhibition; pH 7, 25 °C; Km(Ferricytochrome b5) 6.1e-06 M, concentration(NADH) 0.0001 M, concentration(NaCl) 0.05 M, concentration(Ferricytochrome b5) 3.7e-07 to 3.43e-06 M, concentration(unknown compound) 2.2e-09 M
  - NADH + Ferricytochrome b5 => Ferrocytochrome b5 + NAD+; tissue liver; inhibited by NaBr; rate law Competitive inhibition; pH 7, 25 °C; concentration(unknown compound) 2.2e-09 M, Km(Ferricytochrome b5) 9.2e-06 M, concentration(Ferricytochrome b5) 3.7e-07 to 3.43e-06 M, concentration(NaBr) 0.05 M, concentration(NADH) 0.0001 M
  - NADH + Ferricytochrome b5 => Ferrocytochrome b5 + NAD+; tissue liver; inhibited by NaBr; rate law Competitive inhibition; pH 7, 25 °C; concentration(Ferricytochrome b5) 3.7e-07 to 3.43e-06 M, concentration(unknown compound) 2.2e-09 M, concentration(NADH) 0.0001 M, concentration(NaBr) 0.1 M, Km(Ferricytochrome b5) 2.23e-05 M
  - NADH + Ferricytochrome b5 => Ferrocytochrome b5 + NAD+; tissue liver; inhibited by NaBr; rate law Competitive inhibition; pH 7, 25 °C; concentration(NADH) 0.0001 M, concentration(unknown compound) 2.2e-09 M, concentration(NaBr) 0.15 M, concentration(Ferricytochrome b5) 3.7e-07 to 3.43e-06 M, Km(Ferricytochrome b5) 3.96e-05 M
  - NADH + Ferricytochrome b5 => NAD+ + Ferrocytochrome b5; tissue liver; inhibited by NaBr; rate law Competitive inhibition; pH 7, 25 °C; concentration(NaBr) 0.2 M, Km(Ferricytochrome b5) 6.26e-05 M, concentration(Ferricytochrome b5) 3.7e-07 to 3.43e-06 M, concentration(NADH) 0.0001 M, concentration(unknown compound) 2.2e-09 M
  - NADH + Ferricytochrome b5 => Ferrocytochrome b5 + NAD+; tissue liver; inhibited by NaBr; rate law Competitive inhibition; pH 7, 25 °C; concentration(Ferricytochrome b5) 3.7e-07 to 3.43e-06 M, concentration(NADH) 0.0001 M, Km(Ferricytochrome b5) 9.05e-05 M, concentration(unknown compound) 2.2e-09 M, concentration(NaBr) 0.25 M
  - NADH + Ferricytochrome b5 => NAD+ + Ferrocytochrome b5; tissue liver; inhibited by NaI; rate law Competitive inhibition; pH 7, 25 °C; Km(Ferricytochrome b5) 0.0001346 M, concentration(unknown compound) 2.2e-09 M, concentration(NaI) 0.25 M, concentration(NADH) 0.0001 M, concentration(Ferricytochrome b5) 3.7e-07 to 3.43e-06 M
  - NADH + Ferricytochrome b5 => NAD+ + Ferrocytochrome b5; tissue liver; inhibited by NaI; rate law Competitive inhibition; pH 7, 25 °C; Km(Ferricytochrome b5) 8.74e-05 M, concentration(unknown compound) 2.2e-09 M, concentration(NaI) 0.2 M, concentration(NADH) 0.0001 M, concentration(Ferricytochrome b5) 3.7e-07 to 3.43e-06 M
  - Ferricytochrome b5 + NADH => Ferrocytochrome b5 + NAD+; tissue liver; inhibited by NaI; rate law Competitive inhibition; pH 7, 25 °C; concentration(NaI) 0.15 M, Km(Ferricytochrome b5) 5.52e-05 M, concentration(Ferricytochrome b5) 3.7e-07 to 3.43e-06 M, concentration(NADH) 0.0001 M, concentration(unknown compound) 2.2e-09 M
  - Ferricytochrome b5 + NADH => Ferrocytochrome b5 + NAD+; tissue liver; inhibited by NaI; rate law Competitive inhibition; pH 7, 25 °C; concentration(unknown compound) 2.2e-09 M, Km(Ferricytochrome b5) 3.02e-05 M, concentration(NaI) 0.1 M, concentration(Ferricytochrome b5) 3.7e-07 to 3.43e-06 M, concentration(NADH) 0.0001 M
  - NADH + Ferricytochrome b5 => NAD+ + Ferrocytochrome b5; tissue liver; inhibited by NaI; rate law Competitive inhibition; pH 7, 25 °C; concentration(unknown compound) 2.2e-09 M, Km(Ferricytochrome b5) 1.15e-05 M, concentration(NaI) 0.05 M, concentration(Ferricytochrome b5) 3.7e-07 to 3.43e-06 M, concentration(NADH) 0.0001 M
  - Ferricytochrome b5 + NADH => NAD+ + Ferrocytochrome b5; tissue liver; inhibited by LiCl; rate law Competitive inhibition; pH 7, 25 °C; concentration(unknown compound) 2.2e-09 M, concentration(LiCl) 0.05 M, concentration(Ferricytochrome b5) 3.7e-07 to 3.43e-06 M, Km(Ferricytochrome b5) 7e-06 M, concentration(NADH) 0.0001 M
  - Ferricytochrome b5 + NADH => NAD+ + Ferrocytochrome b5; tissue liver; inhibited by LiCl; rate law Competitive inhibition; pH 7, 25 °C; concentration(NADH) 0.0001 M, concentration(unknown compound) 2.2e-09 M, Km(Ferricytochrome b5) 1.26e-05 M, concentration(Ferricytochrome b5) 3.7e-07 to 3.43e-06 M, concentration(LiCl) 0.1 M
  - Ferricytochrome b5 + NADH => Ferrocytochrome b5 + NAD+; tissue liver; inhibited by LiCl; rate law Competitive inhibition; pH 7, 25 °C; concentration(NADH) 0.0001 M, concentration(unknown compound) 2.2e-09 M, concentration(Ferricytochrome b5) 3.7e-07 to 3.43e-06 M, concentration(LiCl) 0.15 M, Km(Ferricytochrome b5) 1.94e-05 M
  - Ferricytochrome b5 + NADH => Ferrocytochrome b5 + NAD+; tissue liver; inhibited by LiCl; rate law Competitive inhibition; pH 7, 25 °C; concentration(LiCl) 0.2 M, concentration(Ferricytochrome b5) 3.7e-07 to 3.43e-06 M, concentration(unknown compound) 2.2e-09 M, Km(Ferricytochrome b5) 2.94e-05 M, concentration(NADH) 0.0001 M
  - NADH + Ferricytochrome b5 => NAD+ + Ferrocytochrome b5; tissue liver; inhibited by LiCl; rate law Competitive inhibition; pH 7, 25 °C; concentration(unknown compound) 2.2e-09 M, Km(Ferricytochrome b5) 4.25e-05 M, concentration(Ferricytochrome b5) 3.7e-07 to 3.43e-06 M, concentration(LiCl) 0.25 M, concentration(NADH) 0.0001 M
  - Ferricytochrome b5 + NADH => NAD+ + Ferrocytochrome b5; tissue liver; inhibited by KCl; rate law Competitive inhibition; pH 7, 25 °C; concentration(Ferricytochrome b5) 3.7e-07 to 3.43e-06 M, concentration(NADH) 0.0001 M, concentration(KCl) 0.25 M, Km(Ferricytochrome b5) 4.48e-05 M, concentration(unknown compound) 2.2e-09 M
  - NADH + Ferricytochrome b5 => Ferrocytochrome b5 + NAD+; tissue liver; inhibited by KCl; rate law Competitive inhibition; pH 7, 25 °C; Km(Ferricytochrome b5) 3.06e-05 M, concentration(unknown compound) 2.2e-09 M, concentration(KCl) 0.2 M, concentration(NADH) 0.0001 M, concentration(Ferricytochrome b5) 3.7e-07 to 3.43e-06 M
  - Ferricytochrome b5 + NADH => NAD+ + Ferrocytochrome b5; tissue liver; inhibited by KCl; rate law Competitive inhibition; pH 7, 25 °C; Km(Ferricytochrome b5) 1.97e-05 M, concentration(NADH) 0.0001 M, concentration(unknown compound) 2.2e-09 M, concentration(Ferricytochrome b5) 3.7e-07 to 3.43e-06 M, concentration(KCl) 0.15 M
  - NADH + Ferricytochrome b5 => Ferrocytochrome b5 + NAD+; tissue liver; inhibited by KCl; rate law Competitive inhibition; pH 7, 25 °C; concentration(unknown compound) 2.2e-09 M, concentration(Ferricytochrome b5) 3.7e-07 to 3.43e-06 M, concentration(NADH) 0.0001 M, concentration(KCl) 0.1 M, Km(Ferricytochrome b5) 1.34e-05 M
  - NADH + Ferricytochrome b5 => Ferrocytochrome b5 + NAD+; tissue liver; inhibited by KCl; rate law Competitive inhibition; pH 7, 25 °C; concentration(KCl) 0.05 M, concentration(unknown compound) 2.2e-09 M, concentration(Ferricytochrome b5) 3.7e-07 to 3.43e-06 M, concentration(NADH) 0.0001 M, Km(Ferricytochrome b5) 6.9e-06 M
  - Ferricytochrome b5 + NADH => NAD+ + Ferrocytochrome b5; tissue liver; inhibited by RbCl; rate law Competitive inhibition; pH 7, 25 °C; concentration(Ferricytochrome b5) 3.7e-07 to 3.43e-06 M, concentration(NADH) 0.0001 M, concentration(unknown compound) 2.2e-09 M, Km(Ferricytochrome b5) 7.3e-06 M, concentration(RbCl) 0.05 M
  - NADH + Ferricytochrome b5 => Ferrocytochrome b5 + NAD+; tissue liver; inhibited by RbCl; rate law Competitive inhibition; pH 7, 25 °C; concentration(Ferricytochrome b5) 3.7e-07 to 3.43e-06 M, concentration(unknown compound) 2.2e-09 M, concentration(RbCl) 0.1 M, concentration(NADH) 0.0001 M, Km(Ferricytochrome b5) 1.22e-05 M
  - NADH + Ferricytochrome b5 => Ferrocytochrome b5 + NAD+; tissue liver; inhibited by RbCl; rate law Competitive inhibition; pH 7, 25 °C; concentration(RbCl) 0.15 M, concentration(NADH) 0.0001 M, concentration(unknown compound) 2.2e-09 M, Km(Ferricytochrome b5) 1.92e-05 M, concentration(Ferricytochrome b5) 3.7e-07 to 3.43e-06 M
  - Ferricytochrome b5 + NADH => Ferrocytochrome b5 + NAD+; tissue liver; inhibited by RbCl; rate law Competitive inhibition; pH 7, 25 °C; concentration(NADH) 0.0001 M, Km(Ferricytochrome b5) 2.83e-05 M, concentration(Ferricytochrome b5) 3.7e-07 to 3.43e-06 M, concentration(RbCl) 0.2 M, concentration(unknown compound) 2.2e-09 M
  - NADH + Ferricytochrome b5 => Ferrocytochrome b5 + NAD+; tissue liver; inhibited by RbCl; rate law Competitive inhibition; pH 7, 25 °C; concentration(RbCl) 0.25 M, concentration(Ferricytochrome b5) 3.7e-07 to 3.43e-06 M, concentration(NADH) 0.0001 M, concentration(unknown compound) 2.2e-09 M, Km(Ferricytochrome b5) 4.12e-05 M
  - NADH + Ferricytochrome b5 => NAD+ + Ferrocytochrome b5; tissue liver; inhibited by NH4Cl; rate law Competitive inhibition; pH 7, 25 °C; concentration(Ferricytochrome b5) 3.7e-07 to 3.43e-06 M, concentration(NADH) 0.0001 M, concentration(NH4Cl) 0.25 M, Km(Ferricytochrome b5) 4.58e-05 M, concentration(unknown compound) 2.2e-09 M
  - Ferricytochrome b5 + NADH => NAD+ + Ferrocytochrome b5; tissue liver; inhibited by NH4Cl; rate law Competitive inhibition; pH 7, 25 °C; concentration(NADH) 0.0001 M, concentration(NH4Cl) 0.2 M, concentration(Ferricytochrome b5) 3.7e-07 to 3.43e-06 M, Km(Ferricytochrome b5) 3.15e-05 M, concentration(unknown compound) 2.2e-09 M
  - NADH + Ferricytochrome b5 => NAD+ + Ferrocytochrome b5; tissue liver; inhibited by NH4Cl; rate law Competitive inhibition; pH 7, 25 °C; Km(Ferricytochrome b5) 2.2e-05 M, concentration(Ferricytochrome b5) 3.7e-07 to 3.43e-06 M, concentration(unknown compound) 2.2e-09 M, concentration(NH4Cl) 0.15 M, concentration(NADH) 0.0001 M
  - Ferricytochrome b5 + NADH => NAD+ + Ferrocytochrome b5; tissue liver; inhibited by NH4Cl; rate law Competitive inhibition; pH 7, 25 °C; concentration(NH4Cl) 0.1 M, concentration(NADH) 0.0001 M, concentration(Ferricytochrome b5) 3.7e-07 to 3.43e-06 M, concentration(unknown compound) 2.2e-09 M, Km(Ferricytochrome b5) 1.44e-05 M
  - Ferricytochrome b5 + NADH => Ferrocytochrome b5 + NAD+; tissue liver; inhibited by NH4Cl; rate law Competitive inhibition; pH 7, 25 °C; concentration(NADH) 0.0001 M, concentration(unknown compound) 2.2e-09 M, concentration(NH4Cl) 0.05 M, concentration(Ferricytochrome b5) 3.7e-07 to 3.43e-06 M, Km(Ferricytochrome b5) 8.7e-06 M
  - NADH + Ferricytochrome b5 => NAD+ + Ferrocytochrome b5; tissue liver; inhibited by Tris chloride; rate law Competitive inhibition; pH 7, 25 °C; concentration(Tris chloride) 0.05 M, Km(Ferricytochrome b5) 6.7e-06 M, concentration(Ferricytochrome b5) 3.7e-07 to 3.43e-06 M, concentration(unknown compound) 2.2e-09 M, concentration(NADH) 0.0001 M
  - Ferricytochrome b5 + NADH => Ferrocytochrome b5 + NAD+; tissue liver; inhibited by Tris chloride; rate law Competitive inhibition; pH 7, 25 °C; concentration(unknown compound) 2.2e-09 M, concentration(NADH) 0.0001 M, concentration(Tris chloride) 0.1 M, concentration(Ferricytochrome b5) 3.7e-07 to 3.43e-06 M, Km(Ferricytochrome b5) 1.22e-05 M
  - NADH + Ferricytochrome b5 => Ferrocytochrome b5 + NAD+; tissue liver; inhibited by Tris chloride; rate law Competitive inhibition; pH 7, 25 °C; concentration(Tris chloride) 0.15 M, concentration(NADH) 0.0001 M, Km(Ferricytochrome b5) 2.06e-05 M, concentration(Ferricytochrome b5) 3.7e-07 to 3.43e-06 M, concentration(unknown compound) 2.2e-09 M
  - Ferricytochrome b5 + NADH => NAD+ + Ferrocytochrome b5; tissue liver; inhibited by Tris chloride; rate law Competitive inhibition; pH 7, 25 °C; concentration(Ferricytochrome b5) 3.7e-07 to 3.43e-06 M, concentration(unknown compound) 2.2e-09 M, Km(Ferricytochrome b5) 3.01e-05 M, concentration(NADH) 0.0001 M, concentration(Tris chloride) 0.2 M
  - Ferricytochrome b5 + NADH => Ferrocytochrome b5 + NAD+; tissue liver; inhibited by Tris chloride; rate law Competitive inhibition; pH 7, 25 °C; concentration(Ferricytochrome b5) 3.7e-07 to 3.43e-06 M, concentration(unknown compound) 2.2e-09 M, concentration(Tris chloride) 0.25 M, Km(Ferricytochrome b5) 4.5e-05 M, concentration(NADH) 0.0001 M
  - Ferricytochrome b5 + NADH => Ferrocytochrome b5 + NAD+; tissue liver; inhibited by Guanidium chloride; rate law Competitive inhibition; pH 7, 25 °C; concentration(Ferricytochrome b5) 3.7e-07 to 3.43e-06 M, Km(Ferricytochrome b5) 4.13e-05 M, concentration(Guanidium chloride) 0.25 M, concentration(NADH) 0.0001 M, concentration(unknown compound) 2.2e-09 M
  - NADH + Ferricytochrome b5 => NAD+ + Ferrocytochrome b5; tissue liver; inhibited by Guanidium chloride; rate law Competitive inhibition; pH 7, 25 °C; concentration(Ferricytochrome b5) 3.7e-07 to 3.43e-06 M, concentration(Guanidium chloride) 0.2 M, concentration(NADH) 0.0001 M, Km(Ferricytochrome b5) 2.81e-05 M, concentration(unknown compound) 2.2e-09 M
  - Ferricytochrome b5 + NADH => NAD+ + Ferrocytochrome b5; tissue liver; inhibited by Guanidium chloride; rate law Competitive inhibition; pH 7, 25 °C; concentration(Guanidium chloride) 0.15 M, Km(Ferricytochrome b5) 1.86e-05 M, concentration(Ferricytochrome b5) 3.7e-07 to 3.43e-06 M, concentration(unknown compound) 2.2e-09 M, concentration(NADH) 0.0001 M
  - Ferricytochrome b5 + NADH => NAD+ + Ferrocytochrome b5; tissue liver; inhibited by Guanidium chloride; rate law Competitive inhibition; pH 7, 25 °C; concentration(NADH) 0.0001 M, concentration(Guanidium chloride) 0.1 M, concentration(unknown compound) 2.2e-09 M, concentration(Ferricytochrome b5) 3.7e-07 to 3.43e-06 M, Km(Ferricytochrome b5) 1.1e-05 M
  - Ferricytochrome b5 + NADH => NAD+ + Ferrocytochrome b5; tissue liver; inhibited by Guanidium chloride; rate law Competitive inhibition; pH 7, 25 °C; concentration(Guanidium chloride) 0.05 M, concentration(unknown compound) 2.2e-09 M, concentration(Ferricytochrome b5) 3.7e-07 to 3.43e-06 M, concentration(NADH) 0.0001 M, Km(Ferricytochrome b5) 6.7e-06 M
  - Ferricytochrome b5 + NADH => Ferrocytochrome b5 + NAD+; tissue liver; rate law Sequential ordered Bi Bi; pH 7, 25 °C; concentration(unknown compound) 2.02e-09 M, Vmax 0.02367 katal g^-1, concentration(NADH) 3e-07 to 3e-06 M, concentration(NADH) 2.83e-05 M, Km(NADH) 9.1e-07 M
Homo sapiens: cytochrome-b5 reductase (EC 1.6.2.2).
  - NADH + H+ + Ferricytochrome b5 => NAD+ + Ferrocytochrome b5; recombinant; pH 7.5; Km(Ferricytochrome b5) 1.14e-05 M, Vmax 0.001605 mol s^-1 g^-1, Km(NADH) 8e-07 M
Saccharomyces cerevisiae: cytochrome-b5 reductase (EC 1.6.2.2).
  - H+ + NADH + Ferricytochrome b5 => Ferrocytochrome b5 + NAD+; rate law Michaelis-Menten; pH 5.6, 25 °C; concentration(Ferricytochrome b5) 4.4e-06 M, Km(NADH) 6.3e-06 M, concentration(NADH) 0 to 0.0001 M
  - NADH + Ferricytochrome b5 + H+ => NAD+ + Ferrocytochrome b5; rate law Michaelis-Menten; pH 5.6, 25 °C; concentration(Ferricytochrome b5) 0 to 4.4e-06 M, Km(Ferricytochrome b5) 1.5e-06 M, concentration(NADH) 0.0001 M
  - H+ + NADH + Ferricytochrome b5 => Ferrocytochrome b5 + NAD+; rate law Michaelis-Menten; pH 5.6, 25 °C; Km(Ferricytochrome b5) 8e-07 M, concentration(Ferricytochrome b5) 0 to 4.4e-06 M, concentration(NADH) 0.0001 M
Sus scrofa: cytochrome-b5 reductase (EC 1.6.2.2), CYB5R3 (P83686). Source: Systematic mutations of highly conserved His49 and carboxyl-terminal of recombinant porcine liver NADH-cytochrome b5 reductase solubilized domain (PMID 10082957).
  - NADH + H+ + Ferricytochrome b5 => Ferrocytochrome b5 + NAD+; tissue liver; rate law Michaelis-Menten; pH 7, 25 °C; Km(Ferricytochrome b5) 8.8e-06 ± 1.8e-06 M, concentration(NADH) 0.0001 M, kcat 510 ± 50 s^-1
  - Ferricytochrome b5 + H+ + NADH => Ferrocytochrome b5 + NAD+; tissue liver; rate law Michaelis-Menten; recombinant; pH 7, 25 °C; concentration(NADH) 0.0001 M, Km(Ferricytochrome b5) 9.1e-06 ± 1.8e-06 M, kcat 560 ± 60 s^-1
  - NADH + H+ + Ferricytochrome b5 => Ferrocytochrome b5 + NAD+; tissue liver; concentration(NADH) 0.0001 M, Km(Ferricytochrome b5) 8.9e-06 ± 1.8e-06 M, kcat 380 ± 40 s^-1
  - Ferricytochrome b5 + H+ + NADH => NAD+ + Ferrocytochrome b5; tissue liver; kcat 580 ± 60 s^-1, Km(Ferricytochrome b5) 1.1e-05 ± 2.2e-06 M, concentration(NADH) 0.0001 M
  - H+ + NADH + Ferricytochrome b5 => Ferrocytochrome b5 + NAD+; tissue liver; Km(Ferricytochrome b5) 3.1e-06 ± 6e-07 M, kcat 420 ± 40 s^-1, concentration(NADH) 0.0001 M
  - H+ + Ferricytochrome b5 + NADH => Ferrocytochrome b5 + NAD+; tissue liver; concentration(NADH) 0.0001 M, kcat 450 ± 50 s^-1, Km(Ferricytochrome b5) 1.7e-05 ± 3.4e-06 M
  - NADH + Ferricytochrome b5 + H+ => NAD+ + Ferrocytochrome b5; tissue liver; concentration(NADH) 0.0001 M, kcat 57 ± 6 s^-1, Km(Ferricytochrome b5) 2.5e-06 ± 5e-07 M
Sus scrofa: cytochrome-b5 reductase (EC 1.6.2.2), CYB5R3 (P83686). Source: Effects of flavin-binding motif amino acid mutations in the NADH-cytochrome b5 reductase catalytic domain on protein stability and catalysis (PMID 11574067).
  - H+ + NADH + Ferricytochrome b5 => NAD+ + Ferrocytochrome b5; tissue liver; rate law Michaelis-Menten; recombinant; pH 7, 25 °C; kcat 661 ± 16 s^-1, concentration(NADH) 0.0004 M, Km(Ferricytochrome b5) 1.04e-05 ± 5e-07 M, kcat/Km(Ferricytochrome b5) 6.36e+07 ± 4.6e+06 M^-1 s^-1
  - H+ + Ferricytochrome b5 + NADH => NAD+ + Ferrocytochrome b5; tissue liver; kcat 191 ± 18 s^-1, concentration(NADH) 0.0004 M, kcat/Km(Ferricytochrome b5) 1.19e+07 ± 3.1e+06 M^-1 s^-1, Km(Ferricytochrome b5) 1.61e-05 ± 2.7e-06 M
  - H+ + Ferricytochrome b5 + NADH => NAD+ + Ferrocytochrome b5; tissue liver; kcat/Km(Ferricytochrome b5) 6.01e+07 ± 6.1e+06 M^-1 s^-1, concentration(NADH) 0.0004 M, Km(Ferricytochrome b5) 6.9e-06 ± 5e-07 M, kcat 415 ± 12 s^-1
  - H+ + Ferricytochrome b5 + NADH => NAD+ + Ferrocytochrome b5; tissue liver; concentration(NADH) 0.0004 M, kcat/Km(Ferricytochrome b5) 1.99e+07 ± 4.5e+06 M^-1 s^-1, kcat 295 ± 23 s^-1, Km(Ferricytochrome b5) 1.48e-05 ± 2.2e-06 M
  - Ferricytochrome b5 + NADH + H+ => Ferrocytochrome b5 + NAD+; tissue liver; kcat/Km(Ferricytochrome b5) 4.41e+07 ± 1.28e+07 M^-1 s^-1, concentration(NADH) 0.0004 M, Km(Ferricytochrome b5) 1.18e-05 ± 2.3e-06 M, kcat 520 ± 49 s^-1
  - NADH + H+ + Ferricytochrome b5 => NAD+ + Ferrocytochrome b5; tissue liver; kcat/Km(Ferricytochrome b5) 1.67e+07 ± 4.8e+06 M^-1 s^-1, Km(Ferricytochrome b5) 9.9e-06 ± 2e-06 M, concentration(NADH) 0.0004 M, kcat 165 ± 14 s^-1
  - NADH + Ferricytochrome b5 + H+ => NAD+ + Ferrocytochrome b5; tissue liver; Km(Ferricytochrome b5) 4.21e-05 ± 4.7e-06 M, kcat/Km(Ferricytochrome b5) 2.9e+06 ± 6e+05 M^-1 s^-1, kcat 121 ± 10 s^-1, concentration(NADH) 0.0004 M
  - NADH + H+ + Ferricytochrome b5 => Ferrocytochrome b5 + NAD+; tissue liver; Km(Ferricytochrome b5) 1.85e-05 ± 1.4e-06 M, concentration(NADH) 0.0004 M, kcat/Km(Ferricytochrome b5) 5.7e+06 ± 6e+05 M^-1 s^-1, kcat 105 ± 4 s^-1
  - Ferricytochrome b5 + H+ + NADH => Ferrocytochrome b5 + NAD+; tissue liver; concentration(NADH) 0.0004 M, kcat 347 ± 9 s^-1, Km(Ferricytochrome b5) 7.3e-06 ± 4e-07 M, kcat/Km(Ferricytochrome b5) 4.75e+07 ± 3.8e+06 M^-1 s^-1
  - H+ + NADH + Ferricytochrome b5 => Ferrocytochrome b5 + NAD+; tissue liver; kcat 107 ± 5 s^-1, kcat/Km(Ferricytochrome b5) 2.14e+07 ± 4e+06 M^-1 s^-1, concentration(NADH) 0.0004 M, Km(Ferricytochrome b5) 5e-06 ± 7e-07 M
  - NADH + Ferricytochrome b5 + H+ => Ferrocytochrome b5 + NAD+; tissue liver; kcat/Km(Ferricytochrome b5) 6.05e+07 ± 5.4e+06 M^-1 s^-1, concentration(NADH) 0.0004 M, kcat 375 ± 9 s^-1, Km(Ferricytochrome b5) 6.2e-06 ± 4e-07 M